A KEGG ortholog group

## Diseases
Microphthalmia (H01027)
Essential tremor (H01577)
Microphthalmia, syndromic (H02170)

## Functional classification
KEGG Orthology (KO) > Brite Hierarchies > Protein families: signaling and cellular processes > Domain-containing proteins not elsewhere classified
Domain-containing proteins not elsewhere classified > EGF-like domain-containing proteins > Other EGF-like domain-containing proteins

Name of this ortholog: teneurin
KEGG ortholog K24473
Symbol: TENM, ODZ

## Genes in model organisms
Homo sapiens (human): TENM1, TENM4, TENM3, TENM2
Mus musculus (house mouse): Tenm1, Tenm2, Tenm3, Tenm4
Drosophila melanogaster (fruit fly): Ten-a, Ten-m
Rattus norvegicus (rat): Tenm2, Tenm1, Tenm3, Tenm4
Danio rerio (zebrafish): tenm3, tenm4, tenm1, tenm2a, si:dkey-237h12.3, tenm2b

## References
Brandau O et al. Epstein-Barr virus-negative boys with non-Hodgkin lymphoma are mutated in the SH2D1A gene, as are patients with X-linked lymphoproliferative disease (XLP). Hum Mol Genet 8:2407-13 (1999) doi:10.1093/hmg/8.13.2407
Ben-Zur T et al. The mammalian Odz gene family: homologs of a Drosophila pair-rule gene with expression implying distinct yet overlapping developmental roles. Dev Biol 217:107-20 (2000) doi:10.1006/dbio.1999.9532
Hor H et al. Missense mutations in TENM4, a regulator of axon guidance and central myelination, cause essential tremor. Hum Mol Genet 24:5677-86 (2015) doi:10.1093/hmg/ddv281
